ACVR1+ACVR2B
Organism: Homo sapiens
Identifier: complex of Q04771_Q13705

Regulation collected from pathway and interaction resources:
1. BMP5 (Bone morphogenetic protein 5) activates ACVR1+ACVR2B [CellChatDB, CellPhoneDB, ICELLNET, KEGG-MEDICUS; PMID 26893264, 27481709]
2. BMP6 (Bone morphogenetic protein 6) activates ACVR1+ACVR2B [CellChatDB, CellPhoneDB, ICELLNET, KEGG-MEDICUS; PMID 26893264, 27481709]
3. BMP7 (Bone morphogenetic protein 7) activates ACVR1+ACVR2B [CellChatDB, CellPhoneDB, ICELLNET, KEGG-MEDICUS; PMID 26893264, 27481709]
4. BMP8A (Bone morphogenetic protein 8A) activates ACVR1+ACVR2B [CellChatDB, CellPhoneDB, ICELLNET, KEGG-MEDICUS; PMID 26893264, 27481709]
5. BMP8B (Bone morphogenetic protein 8B) activates ACVR1+ACVR2B [CellChatDB, ICELLNET, KEGG-MEDICUS; PMID 26893264, 27481709]
6. Signalling regulators without a cited paper, each inhibits ACVR1+ACVR2B: BAMBI [CellChatDB-cofactors]
7. Signalling regulators without a cited paper, each activates ACVR1+ACVR2B: BMP2, BMP4, GDF5, GDF6, GDF7, HFE, HJV, TFR2 [KEGG-MEDICUS]
8. Signalling regulators without a cited paper, each acts on ACVR1+ACVR2B: INHA, INHA+INHBA, INHA+INHBB, INHBA+INHBB [CellPhoneDB]

Intercellular roles and location: cell surface, intracellular, plasma membrane, plasma membrane transmembrane, receptor, transmembrane